TLR3 (Homo sapiens): relations recorded in PhosphoSitePlus

TLR3 has its phosphorylation controlled by EGFR [PMID 22810896]; SRC [PMID 12509442, 17178723, 22810896].